A compound

[Properties]
- Formula: C21H27NO3
- Exact mass: 341.1991
- Mol weight: 341.44

This compound is Propafenone.
KEGG compound C07381

[Comment]
- Same as: D08435

[Cross-references]
- CAS: 54063-53-5
- PubChem: 9585
- ChEBI: 63619
- J-GLOBAL: J12.333A
